NLRP12 inflammasome
Molecular mechanisms and regulation of inflammasome activation and signaling: sensing of pathogens and damage molecular patterns. Sagar R. Dubey, et al. Cell Mol Immunol. 2025 Oct 9;22(11). PMC12575685, F8

The NLRP12 inflammasome. In mouse macrophages, the NLRP12 inflammasome is activated following infection with Yersinia pestis or Plasmodium chabaudi. The combination of the heme-containing component of hemoglobin with pathogen-associated molecular patterns (PAMPs) or the cytokine TNF activates Toll-like receptors (TLR2 and TLR4), leading to depletion of cytoplasmic NAD⁺. NAD⁺ loss upregulates the innate immune sensor NLRC5 and induces mitochondrial stress, resulting in reactive oxygen species (ROS) production and the assembly of a PANoptosome complex containing NLRP12, NLRC5, NLRP3, ASC, caspase-1, caspase-8, and RIPK3. This complex drives PANoptosis, a lytic inflammatory cell death pathway mediated by gasdermins, which disrupt the plasma membrane and release damage-associated molecular patterns (DAMPs)

Candidate Homo sapiens genes, from OCR of the figure and alias matching: NLRP12, TNF, TLR4, TLR2, NLRC5, NLRP3, RIPK3
